# gamma-Glutamyl-gamma-aminobutyraldehyde
KEGG compound C15700

## Properties
Formula: C9H16N2O4
Exact mass: 216.1110
Mol weight: 216.23

## Reactions
gamma-L-Glutamylputrescine + H2O + Oxygen <=> gamma-Glutamyl-gamma-aminobutyraldehyde + Ammonia + Hydrogen peroxide (R07415, EC 1.4.3.-)
gamma-Glutamyl-gamma-aminobutyraldehyde + NAD+ + H2O <=> 4-(L-gamma-Glutamylamino)butanoate + NADH + H+ (R07417, EC 1.2.1.99, 1.2.1.-)
gamma-Glutamyl-gamma-aminobutyraldehyde + NADP+ + H2O <=> 4-(L-gamma-Glutamylamino)butanoate + NADPH + H+ (R07418, EC 1.2.1.99)

## Pathways
Arginine and proline metabolism (map00330)
Metabolic pathways (map01100)

## Modules
GABA biosynthesis, prokaryotes, putrescine => GABA (M00136)

## Cross-references
PubChem: 47205026
ChEBI: 61521
J-GLOBAL: J2.795.757I
